Herrgård2008_MetabolicNetwork_Yeast (BioModels MODEL0072364382): Fatty Acid Degradation
Organism: Saccharomyces cerevisiae
55 reactions.

- 3-Oxodecanoyl-CoA + CoA <-> Acetyl-CoA + Octanoyl-CoA (n-C8:0CoA) in the peroxisome. acetyl-CoA C-acetyltransferase (octanoyl-CoA), peroxisomal (EC 2.3.1.16), no gene assigned.
- 3-Oxododecanoyl-CoA + CoA <-> Acetyl-CoA + Decanoyl-CoA (n-C10:0CoA) in the peroxisome. acetyl-CoA C-acyltransferase (decanoyl-CoA), peroxisomal (EC 2.3.1.16), no gene assigned.
- 3-Oxotetradecanoyl-CoA + CoA <-> Acetyl-CoA + Dodecanoyl-CoA (n-C12:0CoA) in the peroxisome. acetyl-CoA C-acetyltransferase (dodecanoyl), peroxisomal (EC 2.3.1.16), no gene assigned.
- 3-Oxohexadecanoyl-CoA + CoA <-> Acetyl-CoA + Tetradecanoyl-CoA (n-C14:0CoA) in the peroxisome. acetyl-CoA acyltransferase (tetradecanoyl-CoA), peroxisomal (EC 2.3.1.16), no gene assigned.
- 3-Oxooctadecanoyl-CoA + CoA <-> Acetyl-CoA + Palmitoyl-CoA (n-C16:0CoA) in the peroxisome. acetyl-CoA acyltransferase (hexadecanoyl-CoA), peroxisomal (EC 2.3.1.16), no gene assigned.
- 3-Oxohexacosyl-CoA + CoA <-> Acetyl-CoA + tetracosanoyl-CoA (n-C24:0CoA) in the peroxisome. acetyl-CoA acyltransferase (tetracosanoyl-CoA), peroxisomal (EC 2.3.1.16), no gene assigned.
- 6 CoA + 6 H2O + 6 NAD+ + NADPH + 6 O2 + Tetradecenoyl-CoA (n-C14:1CoA) <-> 7 Acetyl-CoA + 5 H+ + 6 Hydrogen peroxide + 6 NADH + NADP+ in the peroxisome. fatty acid oxidation (EC 1.3.3.6), no gene assigned. PMID 9837886.
- 6 CoA + 6 H2O + 6 NAD+ + 5 O2 + Tetradecenoyl-CoA (n-C14:1CoA) <-> 7 Acetyl-CoA + 6 H+ + 5 Hydrogen peroxide + 6 NADH in the peroxisome. Fatty acid oxidation (EC 1.3.3.6), no gene assigned. PMID 9837886.
- 7 CoA + 7 H2O + Hexadecenoyl-CoA (n-C16:1CoA) + 7 NAD+ + NADPH + 7 O2 <-> 8 Acetyl-CoA + 6 H+ + 7 Hydrogen peroxide + 7 NADH + NADP+ in the peroxisome. Fatty acid oxidation (EC 1.3.3.6), no gene assigned. PMID 9837886.
- 7 CoA + 7 H2O + Hexadecenoyl-CoA (n-C16:1CoA) + 7 NAD+ + 6 O2 <-> 8 Acetyl-CoA + 7 H+ + 6 Hydrogen peroxide + 7 NADH in the peroxisome. Fatty acid oxidation (EC 1.3.3.6), no gene assigned. PMID 9837886.
- 8 CoA + 8 H2O + 8 NAD+ + NADPH + 8 O2 + Octadecenoyl-CoA (n-C18:1CoA) <-> 9 Acetyl-CoA + 7 H+ + 8 Hydrogen peroxide + 8 NADH + NADP+ in the peroxisome. Fatty acid oxidation (EC 1.3.3.6), no gene assigned. PMID 9837886.
- 8 CoA + 8 H2O + 8 NAD+ + 7 O2 + Octadecenoyl-CoA (n-C18:1CoA) <-> 9 Acetyl-CoA + 8 H+ + 7 Hydrogen peroxide + 8 NADH in the peroxisome. Fatty acid oxidation (EC 1.3.3.6), no gene assigned. PMID 9837886.
- 8 CoA + 8 H2O + 8 NAD+ + 2 NADPH + 8 O2 + Octadecynoyl-CoA (n-C18:2CoA) <-> 9 Acetyl-CoA + 6 H+ + 8 Hydrogen peroxide + 8 NADH + 2 NADP+ in the peroxisome. Fatty acid oxidation (EC 1.3.3.6), no gene assigned. PMID 9837886.
- 8 CoA + 8 H2O + 8 NAD+ + NADPH + 7 O2 + Octadecynoyl-CoA (n-C18:2CoA) <-> 9 Acetyl-CoA + 7 H+ + 7 Hydrogen peroxide + 8 NADH + NADP+ in the peroxisome. Fatty acid oxidation (EC 1.3.3.6), no gene assigned. PMID 9837886.
- 8 CoA + 8 H2O + 8 NAD+ + 6 O2 + Octadecynoyl-CoA (n-C18:2CoA) <-> 9 Acetyl-CoA + 8 H+ + 6 Hydrogen peroxide + 8 NADH in the peroxisome. Fatty acid oxidation (EC 1.3.3.6), no gene assigned. PMID 9837886.
- 3 CoA + 3 H2O + 3 NAD+ + 3 O2 + tetracosanoyl-CoA (n-C24:0CoA) <-> 3 Acetyl-CoA + 3 H+ + 3 Hydrogen peroxide + 3 NADH + Stearoyl-CoA (n-C18:0CoA) in the peroxisome. fatty acid oxidation (tetradecansoyl-CoA), peroxisomal (EC 1.3.3.6), no gene assigned. PMID 12697341.
- 3 CoA + 3 H2O + 3 NAD+ + 3 O2 + Octanoyl-CoA (n-C8:0CoA) <-> 4 Acetyl-CoA + 3 H+ + 3 Hydrogen peroxide + 3 NADH in the peroxisome. fatty acid oxidation (octanoyl-CoA), peroxisomal (EC 1.3.3.6), no gene assigned. PMID 12697341.
- 6 CoA + 6 H2O + 6 NAD+ + NADPH + 6 O2 + Tetradecenoyl-CoA (n-C14:1CoA) <-> 7 Acetyl-CoA + 5 H+ + 6 Hydrogen peroxide + 6 NADH + NADP+ in the peroxisome. fatty acid oxidation (EC 1.3.3.6), no gene assigned. PMID 9837886.
- 6 CoA + 6 H2O + 6 NAD+ + NADPH + 6 O2 + Tetradecenoyl-CoA (n-C14:1CoA) <-> 7 Acetyl-CoA + 5 H+ + 6 Hydrogen peroxide + 6 NADH + NADP+ in the peroxisome. fatty acid oxidation (EC 1.3.3.6), no gene assigned. PMID 9837886.
- 6 CoA + 6 H2O + 6 NAD+ + 5 O2 + Tetradecenoyl-CoA (n-C14:1CoA) <-> 7 Acetyl-CoA + 6 H+ + 5 Hydrogen peroxide + 6 NADH in the peroxisome. Fatty acid oxidation (EC 1.3.3.6), no gene assigned. PMID 9837886.
- 7 CoA + 7 H2O + Hexadecenoyl-CoA (n-C16:1CoA) + 7 NAD+ + NADPH + 7 O2 <-> 8 Acetyl-CoA + 6 H+ + 7 Hydrogen peroxide + 7 NADH + NADP+ in the peroxisome. Fatty acid oxidation (EC 1.3.3.6), no gene assigned. PMID 9837886.
- 7 CoA + 7 H2O + Hexadecenoyl-CoA (n-C16:1CoA) + 7 NAD+ + NADPH + 7 O2 <-> 8 Acetyl-CoA + 6 H+ + 7 Hydrogen peroxide + 7 NADH + NADP+ in the peroxisome. Fatty acid oxidation (EC 1.3.3.6), no gene assigned. PMID 9837886.
- 7 CoA + 7 H2O + Hexadecenoyl-CoA (n-C16:1CoA) + 7 NAD+ + 6 O2 <-> 8 Acetyl-CoA + 7 H+ + 6 Hydrogen peroxide + 7 NADH in the peroxisome. Fatty acid oxidation (EC 1.3.3.6), no gene assigned. PMID 9837886.
- 8 CoA + 8 H2O + 8 NAD+ + NADPH + 8 O2 + Octadecenoyl-CoA (n-C18:1CoA) <-> 9 Acetyl-CoA + 7 H+ + 8 Hydrogen peroxide + 8 NADH + NADP+ in the peroxisome. Fatty acid oxidation (EC 1.3.3.6), no gene assigned. PMID 9837886.
- 8 CoA + 8 H2O + 8 NAD+ + NADPH + 8 O2 + Octadecenoyl-CoA (n-C18:1CoA) <-> 9 Acetyl-CoA + 7 H+ + 8 Hydrogen peroxide + 8 NADH + NADP+ in the peroxisome. Fatty acid oxidation (EC 1.3.3.6), no gene assigned. PMID 9837886.
- 8 CoA + 8 H2O + 8 NAD+ + 7 O2 + Octadecenoyl-CoA (n-C18:1CoA) <-> 9 Acetyl-CoA + 8 H+ + 7 Hydrogen peroxide + 8 NADH in the peroxisome. Fatty acid oxidation (EC 1.3.3.6), no gene assigned. PMID 9837886.
- 8 CoA + 8 H2O + 8 NAD+ + 2 NADPH + 8 O2 + Octadecynoyl-CoA (n-C18:2CoA) <-> 9 Acetyl-CoA + 6 H+ + 8 Hydrogen peroxide + 8 NADH + 2 NADP+ in the peroxisome. Fatty acid oxidation (EC 1.3.3.6), no gene assigned. PMID 9837886.
- 8 CoA + 8 H2O + 8 NAD+ + 2 NADPH + 8 O2 + Octadecynoyl-CoA (n-C18:2CoA) <-> 9 Acetyl-CoA + 6 H+ + 8 Hydrogen peroxide + 8 NADH + 2 NADP+ in the peroxisome. Fatty acid oxidation (EC 1.3.3.6), no gene assigned. PMID 9837886.
- 8 CoA + 8 H2O + 8 NAD+ + NADPH + 7 O2 + Octadecynoyl-CoA (n-C18:2CoA) <-> 9 Acetyl-CoA + 7 H+ + 7 Hydrogen peroxide + 8 NADH + NADP+ in the peroxisome. Fatty acid oxidation (EC 1.3.3.6), no gene assigned. PMID 9837886.
- 8 CoA + 8 H2O + 8 NAD+ + 6 O2 + Octadecynoyl-CoA (n-C18:2CoA) <-> 9 Acetyl-CoA + 8 H+ + 6 Hydrogen peroxide + 8 NADH in the peroxisome. Fatty acid oxidation (EC 1.3.3.6), no gene assigned. PMID 9837886.
- O2 + Stearoyl-CoA (n-C18:0CoA) <-> Hydrogen peroxide + trans-Octadec-2-enoyl-CoA in the peroxisome. acyl-CoA oxidase (octadecanoyl-CoA), peroxisomal (EC 1.3.3.6), no gene assigned.
- (S)-3-Hydroxyoctadecanoyl-CoA <-> H2O + trans-Octadec-2-enoyl-CoA in the peroxisome. 3-hydroxyacyl-CoA dehydratase (3-hydroxyoctadecanoyl-CoA), peroxisomal, no gene assigned.
- H2O + Stearoyl-CoA (n-C18:0CoA) <-> CoA + H+ + octadecanoate (n-C18:0) in the peroxisome. peroxisomal acyl-CoA thioesterase (EC 3.1.2.2), no gene assigned. PMID 10092594.
- H2O + tetracosanoyl-CoA (n-C24:0CoA) <-> CoA + H+ + tetracosanoate (n-C24:0) in the peroxisome. peroxisomal acyl-CoA thioesterase (EC 3.1.2.2), no gene assigned. PMID 10092594.
- O2 + Palmitoyl-CoA (n-C16:0CoA) <-> Hydrogen peroxide + trans-Hexadec-2-enoyl-CoA in the peroxisome. acyl-CoA oxidase (hexadecanoyl-CoA), peroxisomal (EC 1.3.3.6), no gene assigned.
- (S)-3-Hydroxyhexadecanoyl-CoA <-> H2O + trans-Hexadec-2-enoyl-CoA in the peroxisome. 3-hydroxyacyl-CoA dehydratase (3-hydroxyhexadecanoyl-CoA), peroxisomal, no gene assigned.
- H2O + Palmitoyl-CoA (n-C16:0CoA) <-> CoA + H+ + Hexadecanoate (n-C16:0) in the peroxisome. peroxisomal acyl-CoA thioesterase (EC 3.1.2.2), no gene assigned. PMID 10092594.
- O2 + Tetradecanoyl-CoA (n-C14:0CoA) <-> Hydrogen peroxide + trans-Tetradec-2-enoyl-CoA in the peroxisome. acyl-CpA oxidase (tetradecanoyl-CoA), peroxisomal (EC 1.3.3.6), no gene assigned.
- (S)-3-Hydroxytetradecanoyl-CoA <-> H2O + trans-Tetradec-2-enoyl-CoA in the peroxisome. 3-hydroxyacyl-CoA dehydratase (3-hydroxytetradecanoyl-CoA), peroxisomal, no gene assigned.
- H2O + Tetradecanoyl-CoA (n-C14:0CoA) <-> CoA + H+ + tetradecanoate (n-C14:0) in the peroxisome. peroxisomal acyl-CoA thioesterase (EC 3.1.2.2), no gene assigned. PMID 10092594.
- Dodecanoyl-CoA (n-C12:0CoA) + O2 <-> trans-Dodec-2-enoyl-CoA + Hydrogen peroxide in the peroxisome. acyl-CoA oxidase (dodecanoyl-CoA), peroxisomal (EC 1.3.3.6), no gene assigned.
- (S)-3-Hydroxydodecanoyl-CoA <-> trans-Dodec-2-enoyl-CoA + H2O in the peroxisome. 3-hydroxyacyl-CoA dehydratase (3-hydroxydodecanoyl-CoA), peroxisomal, no gene assigned.
- Dodecanoyl-CoA (n-C12:0CoA) + H2O <-> CoA + Dodecanoate (n-C12:0) + H+ in the peroxisome. peroxisomal acyl-CoA thioesterase (EC 3.1.2.2), no gene assigned. PMID 10092594.
- Decanoyl-CoA (n-C10:0CoA) + O2 <-> trans-Dec-2-enoyl-CoA + Hydrogen peroxide in the peroxisome. acyl-CoA oxidase (decanoyl-CoA), peroxisomal (EC 1.3.3.6), no gene assigned.
- (S)-3-Hydroxydecanoyl-CoA <-> trans-Dec-2-enoyl-CoA + H2O in the peroxisome. 3-hydroxyacyl-CoA dehydratase (3-hydroxydecanoyl-CoA), peroxisomal, no gene assigned.
- Decanoyl-CoA (n-C10:0CoA) + H2O <-> CoA + Decanoate (n-C10:0) + H+ in the peroxisome. peroxisomal acyl-CoA thioesterase (EC 3.1.2.2), no gene assigned. PMID 10092594.
- H2O + Octanoyl-CoA (n-C8:0CoA) <-> CoA + H+ + octanoate (n-C8:0) in the peroxisome. peroxisomal acyl-CoA thioesterase (EC 3.1.2.2), no gene assigned. PMID 10092594.
- Hexacosanoyl-CoA (n-C26:0CoA) + O2 <-> Hydrogen peroxide + trans-Hexacos-2-enoyl-CoA in the peroxisome. acyl-CoA oxidase (hexacanoyl-CoA), peroxisomal (EC 1.3.3.6), no gene assigned.
- H2O + trans-Hexacos-2-enoyl-CoA <-> (S)-3-Hydroxyhexacosyl-CoA in the peroxisome. 3-hydroxyacyl-CoA dehydratase (3-hydroxyhexacosyl-CoA), peroxisomal, no gene assigned.
- (S)-3-Hydroxyhexacosyl-CoA + NAD+ <-> 3-Oxohexacosyl-CoA + H+ + NADH in the peroxisome. 3-hydroxyacyl-CoA dehydrogenase (3-oxohexacosyl-CoA), peroxisomal, no gene assigned.
- 3-Oxodecanoyl-CoA + H+ + NADH <-> (S)-3-Hydroxydecanoyl-CoA + NAD+ in the peroxisome. 3-hydroxyacyl-CoA dehydrogenase (3-oxodecanoyl-CoA), peroxisomal, no gene assigned.
- 3-Oxododecanoyl-CoA + H+ + NADH <-> (S)-3-Hydroxydodecanoyl-CoA + NAD+ in the peroxisome. 3-hydroxyacyl-CoA dehydrogenase (3-oxodecanoyl-CoA), peroxisomal, no gene assigned.
- 3-Oxotetradecanoyl-CoA + H+ + NADH <-> (S)-3-Hydroxytetradecanoyl-CoA + NAD+ in the peroxisome. 3-Hydroxyacyl-CoA dehydrogenase (3-oxotetradecanoyl-CoA), peroxisomal, no gene assigned.
- 3-Oxohexadecanoyl-CoA + H+ + NADH <-> (S)-3-Hydroxyhexadecanoyl-CoA + NAD+ in the peroxisome. 3-hydroxyacyl-CoA dehydrogenase (3-oxohexadecanoyl-CoA), peroxisomal, no gene assigned.
- 3-Oxooctadecanoyl-CoA + H+ + NADH <-> (S)-3-Hydroxyoctadecanoyl-CoA + NAD+ in the peroxisome. 3-hydroxyacyl-CoA dehydrogenase (3-oxooctadecanoyl-CoA), peroxisomal, no gene assigned.